MNXR196089: malonyl-CoA:anthocyanidin-3-O-beta-D-glucoside 6''-O-malonyltransferase

Reaction: malonyl-CoA + delphinidin 3-O-beta-D-glucoside = delphinidin 3-O-(6''-O-malonyl)-beta-D-glucoside + H(+) + CoA
Mass and charge balanced.
EC numbers: 2.3.1.171 (anthocyanin 6''-O-malonyltransferase)

The same reaction in each source database:
- KEGG R07938 (malonyl-CoA:anthocyanidin-3-O-beta-D-glucoside 6''-O-malonyltransferase): Delphinidin 3-O-glucoside + Malonyl-CoA <=> Delphinidin 3-O-(6''-O-malonyl)-beta-D-glucoside + CoA
- MetaCyc RXN-8206: delphinidin-3-O-beta-D-glucoside + malonyl-CoA => delphinidin 3-O-(6''-O-malonyl)-beta-D-glucoside + coenzyme A
